DUMP biosynthesis in Mycobacterium tuberculosis (strain ATCC 25618 / H37Rv)

Class: Pyrimidine metabolism

Sub-pathway: dUMP from dCTP
Step 1 of 1: dCTP deaminase, dUMP-forming, gene dcd (Rv0321), UniProt P9WP17, EC 3.5.4.30
  dCTP + 2 H2O = dUMP + NH4(+) + diphosphate [RHEA:19205] PMID:18164314
  Regulation: dTTP inhibits both the combined reaction and the dUTPase reaction.
  Function: Bifunctional enzyme that catalyzes both the deamination of dCTP to dUTP and the hydrolysis of dUTP to dUMP without releasing the toxic dUTP intermediate. It also acts as a dUTP diphosphatase. Affinity for dCTP and dUTP are very similar.
  Evidence for the pathway: curator inference

Sub-pathway: dUMP from dCTP (dUTP route)
Step 2 of 2: Deoxyuridine 5'-triphosphate nucleotidohydrolase, gene dut (Rv2697c), UniProt P9WNS5, EC 3.6.1.23
  dUTP + H2O = dUMP + diphosphate + H(+) [RHEA:10248] PMID:15276840
  Cofactors: Mg(2+)
  Evidence for the pathway: by sequence model
